keto-meroacid-2-AMP (cpd16956) in ModelSEED biochemistry

formula C68H123N5O9P, charge -1, mass 1184.0

Formed in:
- AMP + 2 H+ + keto-meroacid-2-ACP <=> ACP + keto-meroacid-2-AMP (rxn13470)
Consumed in:
- H2O + carboxy hexacosanoyl-CoA + keto-meroacid-2-AMP <=> CoA + CO2 + AMP + keto-meroacid-2-mycolate (rxn13516)